FBXL2: innate immunity interactions
Curated in InnateDB. Organism: Homo sapiens.

- FBXL2 interacts with FBXO3 (physical association). anti bait coimmunoprecipitation, epithelial cell, cervical cancer cell line, PMID 24123678
- FBXL2 interacts with NLRP3 (physical association). anti bait coimmunoprecipitation, epithelial cell of lung, lung adenocarcinoma cell line, PMID 26037928